Enzyme: steroid 21-monooxygenase
EC 1.14.14.16
Class: Oxidoreductases > Acting on paired donors, with incorporation or reduction of molecular oxygen > With reduced flavin or flavoprotein as one donor, and incorporation of one atom of oxygen into the other donor
Systematic name: steroid,NADPH---hemoprotein reductase:oxygen oxidoreductase (21-hydroxylating)
Also called: steroid 21-hydroxylase; 21-hydroxylase; P450c21; CYP21A2 (gene name)

Reaction
- a C21 steroid + [reduced NADPH---hemoprotein reductase] + O2 = a 21-hydroxy-C21-steroid + [oxidized NADPH---hemoprotein reductase] + H2O

Reactions in KEGG
- Steroid + [Reduced NADPH---hemoprotein reductase] + Oxygen <=> 21-Hydroxysteroid + [Oxidized NADPH---hemoprotein reductase] + H2O (R02130)
- Progesterone + [Reduced NADPH---hemoprotein reductase] + Oxygen <=> 11-Deoxycorticosterone + [Oxidized NADPH---hemoprotein reductase] + H2O (R02213)
- 21-Deoxycortisol + [Reduced NADPH---hemoprotein reductase] + Oxygen <=> Cortisol + [Oxidized NADPH---hemoprotein reductase] + H2O (R02838)
- 17alpha-Hydroxyprogesterone + [Reduced NADPH---hemoprotein reductase] + Oxygen <=> 11-Deoxycortisol + [Oxidized NADPH---hemoprotein reductase] + H2O (R03326)
- Pregnenolone + [Reduced NADPH---hemoprotein reductase] + Oxygen <=> 21-Hydroxypregnenolone + [Oxidized NADPH---hemoprotein reductase] + H2O (R03784)
- 11beta-Hydroxyprogesterone + [Reduced NADPH---hemoprotein reductase] + Oxygen <=> Corticosterone + [Oxidized NADPH---hemoprotein reductase] + H2O (R03849)
- 17alpha-Hydroxypregnenolone + [Reduced NADPH---hemoprotein reductase] + Oxygen <=> 17alpha,21-Dihydroxypregnenolone + [Oxidized NADPH---hemoprotein reductase] + H2O (R04675)

Substrates
- C21 steroid; [reduced NADPH---hemoprotein reductase]; O2

Products
- 21-hydroxy-C21-steroid; [oxidized NADPH---hemoprotein reductase]; H2O

Pathways
- Steroid hormone biosynthesis (map00140)
- Metabolic pathways (map01100)

Comment
- A P-450 heme-thiolate protein responsible for the conversion of progesterone and 17alpha-hydroxyprogesterone to their respective 21-hydroxylated derivatives, 11-deoxycorticosterone and 11-deoxycortisol. Involved in the biosynthesis of the hormones aldosterone and cortisol. The electron donor is EC 1.6.2.4, NADPH---hemoprotein reductase.

Orthologs
- steroid 21-monooxygenase (CYP21A, K00513): human CYP21A2

History
- EC 1.14.14.16 created 1961 as EC 1.99.1.11, transferred 1965 to EC 1.14.1.8, transferred 1972 to EC 1.14.99.10, modified 2013, transferred 2015 to EC 1.14.14.16

References
- DORFMAN RI and HAYANO M. The action of adrenal homogenates on progesterone, 17-hydroxyprogesterone and 21-desoxycortisone. Arch Biochem 36:237-9 (1952) PMID:14934270
- PLAGER JE and SAMUELS LT. Synthesis of C14-17-hydroxy-11-desoxycorticosterone and 17-hydroxycorticosterone by fractionated extracts of adrenal homogenates. Arch Biochem Biophys 42:477-8 (1953) PMID:13031650
- RYAN KJ and ENGEL LL. Hydroxylation of steroids at carbon 21. J Biol Chem 225:103-14 (1957) PMID:13416221
- Kominami S et al. Studies on the steroid hydroxylation system in adrenal cortex microsomes. Purification and characterization of cytochrome P-450 specific for steroid C-21 hydroxylation. J Biol Chem 255:3386-94 (1980) PMID:6767716
- Martineau I et al. Molecular cloning and expression of guinea pig cytochrome P450c21 cDNA (steroid 21-hydroxylase) isolated from the adrenals. J Steroid Biochem Mol Biol 86:123-32 (2003) PMID:14568563
- Arase M et al. Purification and characterization of bovine steroid 21-hydroxylase (P450c21) efficiently expressed in Escherichia coli. Biochem Biophys Res Commun 344:400-5 (2006) PMID:16597434
